EC 1.2.1.12: glyceraldehyde-3-phosphate dehydrogenase (phosphorylating) (BRENDA) (part 12 of 17)
Reaction: D-glyceraldehyde 3-phosphate + phosphate + NAD+ = 3-phospho-D-glyceroyl phosphate + NADH + H+

Protein in Sus scrofa: studied in [Kulbe 1982, Vas 1988, Dagher 1982, Dagher 1977, Harris 1976]
Substrates and products in Sus scrofa: D-glyceraldehyde 3-phosphate + phosphate + NAD+ -> 3-phospho-D-glyceroyl phosphate + NADH [Kulbe 1982, Vas 1988, Dagher 1977, Harris 1976]; 3-phospho-D-glyceroyl phosphate + NADH <=> D-glyceraldehyde 3-phosphate + phosphate + NAD+ [Dagher 1982]; D-glyceraldehyde 3-phosphate + arsenate + NAD+ -> 3-phospho-D-glyceroyl arsenate + NADH [Dagher 1982]; D-glyceraldehyde 3-phosphate + phosphate + NAD+ <=> 3-phospho-D-glyceroyl phosphate + NADH [Dagher 1982]
Cofactors in Sus scrofa: NAD+ [Kulbe 1982, Dagher 1982, Harris 1976]; NAD+ (NAD+-induced protein isomerization is the rate-limiting process for the formation of a catalytically competent holoenzyme) [Vas 1988]; NADH (cofactor) [Dagher 1982]; NAD+ (2-3 mol of tightly bound NAD+) [Dagher 1977]
Inhibitors (-) in Sus scrofa: ATP (at 0°C, loss of activity. Some of the lost activity is regained upon warming to room temperature) [Dagher 1977]; NAD+ [Dagher 1977]
KM in Sus scrofa: 0.006 mM for NAD+ [Dagher 1982]; 0.023 mM for NADH [Dagher 1982, Dagher 1977]; 0.3 mM for D-glyceraldehyde 3-phosphate [Dagher 1982]; 0.012 mM for NAD+ [Dagher 1977]; 0.24 mM for D-glyceraldehyde 3-phosphate [Dagher 1977]
Specific activity in Sus scrofa: 75 µmol/min/mg (enzyme from liver) [Kulbe 1982]; 80 µmol/min/mg (enzyme from muscle) [Kulbe 1982]; 150 µmol/min/mg [Dagher 1977]
Source tissue in Sus scrofa: liver [Kulbe 1982, Dagher 1982, Dagher 1977]; muscle [Kulbe 1982, Vas 1988, Harris 1976]
Subunits in Sus scrofa: tetramer (4 * 38000, glyoxysomal enzyme, SDS-PAGE) [Dagher 1982]; tetramer (4 * 38000, SDS-PAGE) [Dagher 1977]
Molecular weight in Sus scrofa: 38000 Da (4 * 38000, glyoxysomal enzyme, SDS-PAGE) [Dagher 1982]; 145000-148000 Da (equilibrium sedimentation, velocity sedimentation) [Dagher 1982]; 38000 Da (4 * 38000, SDS-PAGE) [Dagher 1977]; 148000 Da (equilibrium sedimentation) [Dagher 1977]
pH optimum in Sus scrofa: 8.4-8.8 [Dagher 1982, Dagher 1977]
pH range in Sus scrofa: 7.4-9.6 (about 50% of maximal activity at pH 7.4 and at ph 9.6) [Dagher 1982, Dagher 1977]
Stability in Sus scrofa: 5 M, 0°C, 1 h, complete loss of activity, 5 mM NAD+ protects [Dagher 1977]

Protein in Trypanosoma brucei: studied in [Lambeir 1991, Misset 1987]
Substrates and products in Trypanosoma brucei: 3-phospho-D-glyceroyl phosphate + NADH <=> D-glyceraldehyde 3-phosphate + phosphate + NAD+ [Lambeir 1991]; D-glyceraldehyde 3-phosphate + phosphate + NAD+ <=> 3-phospho-D-glyceroyl phosphate + NADH [Lambeir 1991]; D-glyceraldehyde 3-phosphate + phosphate + NAD+ -> 3-phospho-D-glyceroyl phosphate + NADH [Misset 1987]
Cofactors in Trypanosoma brucei: NAD+ [Lambeir 1991, Misset 1987]; NADH (cofactor) [Lambeir 1991]
Inhibitors (-) in Trypanosoma brucei: Agaricic acid (glyoxysomal enzyme: 0.2 mM, 60% loss of activity. Cytosolic enzyme: 2 mM, less than 20% loss of activity) [Lambeir 1991]; gossypol [Lambeir 1991]; pentalenolactone (most potent inhibitor; reversible) [Lambeir 1991]; suramin (cyosolic enzyme: competitive with NAD+. Effect on Km-value and maximal veocity of glyoxysomal enzyme) [Lambeir 1991]
KM in Trypanosoma brucei: 0.007 mM for NADH (cytosolic enzyme) [Lambeir 1991]; 0.02 mM for NADH (glyoxysomal enzyme) [Lambeir 1991]; 0.04 mM for NAD+ (cytosolic enzyme) [Lambeir 1991]; 0.1 mM for 3-phospho-D-glyceroyl phosphate (glyoxysomal enzyme) [Lambeir 1991]; 0.14 mM for 3-phospho-D-glyceroyl phosphate (cytosolic enzyme) [Lambeir 1991]; 0.15 mM for D-glyceraldehyde 3-phosphate (glyoxysomal enzyme) [Lambeir 1991]; 0.17 mM for D-glyceraldehyde 3-phosphate (cytosolic enzyme) [Lambeir 1991]; 0.45 mM for NAD+ (glyoxysomal enzyme) [Lambeir 1991]
Localisation in Trypanosoma brucei: cytosol [Lambeir 1991, Misset 1987]; glyoxysome [Lambeir 1991, Misset 1987]
Subunits in Trypanosoma brucei: tetramer (4 * 38000, glyoxysomal enzyme, SDS-PAGE) [Misset 1987]; tetramer (4 * 33500, cytosolic enzyme, SDS-PAGE) [Misset 1987]
Molecular weight in Trypanosoma brucei: 33500 Da (4 * 33500, cytosolic enzyme, SDS-PAGE) [Misset 1987]; 38000 Da (4 * 38000, glyoxysomal enzyme, SDS-PAGE) [Misset 1987]; 140000-150000 Da (sucrose density gradient centrifugation) [Misset 1987]
pH optimum in Trypanosoma brucei: 8.5-9 (cytosolic enzyme and enzyme from glyoxysomes) [Lambeir 1991]; 8-8.5 [Misset 1987]
pH range in Trypanosoma brucei: 5.5-9 (pH 5.5: about 50% of maximal activity, pH 9.0: about 55% of maximal activity, cytosolic enzyme) [Misset 1987]; 7-9 (about 40% of maximal activity at pH 7.0 and at pH 9.0, glyoxysomal enzyme) [Misset 1987]
Purification in Trypanosoma brucei: cytosolic isoenzyme [Lambeir 1991]

Protein in Oplegnathus fasciatus: B5AAJ5, B5AAJ6 (B5AAJ5: isoform GAPDH1; B5AAJ6: isoform GAPDH2) [Cho 2008]
Expression in Oplegnathus fasciatus: transcription of GAPDH1 is affected by neither bacterial like Escherichia coli, Edwardsiella tarda, Vibrio anguillarum or Streptococcus iniae nor viral such as rockbream iridovirus, RBIV challenges [Cho 2008]; up-regulated (mRNA expression of rbGAPDH2 is up to 25fold up-regulated in liver resulting from bacterial infections andmore than sixfold upregulated in liver and up to fivefold in kidney upon viral infection) [Cho 2008]
Source tissue in Oplegnathus fasciatus: brain (weak expression) [Cho 2008]; brain (strong est expression) [Cho 2008]; eye (strong expression) [Cho 2008]; eye (weak expression) [Cho 2008]; fin (moderate expression) [Cho 2008]; fin (poor expression) [Cho 2008]; gill (moderate expression) [Cho 2008]; gill (weak expression) [Cho 2008]; heart (moderate expression) [Cho 2008]; intestine (moderate expression) [Cho 2008]; kidney (strong expression) [Cho 2008]; kidney (moderate expression) [Cho 2008]; liver (poor expression) [Cho 2008]; liver (predominant expression) [Cho 2008]; mRNA is detected ubiquitously in all tissues examined [Cho 2008]; muscle (poor expression) [Cho 2008]; muscle (predominant expression) [Cho 2008]; spleen (strong expression) [Cho 2008]; spleen (poor expression) [Cho 2008]
Subunits in Oplegnathus fasciatus: x * 35960, calculated [Cho 2008]; x * 35990, calculated [Cho 2008]
Molecular weight in Oplegnathus fasciatus: 35960 Da (x * 35960, calculated) [Cho 2008]; 35990 Da (x * 35990, calculated) [Cho 2008]
pI in Oplegnathus fasciatus: 6.2 (calculated) [Cho 2008]; 8.7 (calculated) [Cho 2008]

Protein in Fasciola gigantica: A0A504YZJ3 [Chetri 2019]
Natural substrates and products in Fasciola gigantica: D-glyceraldehyde 3-phosphate + phosphate + NAD+ -> 3-phospho-D-glyceroyl phosphate + NADH + H+ [Chetri 2019]
Substrates and products in Fasciola gigantica: substrate and cofactor binding analysis and kinetics, overview [Chetri 2019]
Cofactors in Fasciola gigantica: NAD+ (binding of NAD+ cofactor causes a conformational rearrangement in the enzyme structure, leading to the stabilization of the enzyme) [Chetri 2019]
KM in Fasciola gigantica: Michaelis-Menten kinetics [Chetri 2019]; 0.612 mM for NAD+ (pH 7.4, 37°C, recombinant enzyme) [Chetri 2019]; 1.44 mM for D-glyceraldehyde 3-phosphate (pH 7.4, 37°C, recombinant enzyme) [Chetri 2019]
kcat in Fasciola gigantica: 1.43 s-1 for NAD+ (pH 7.4, 37°C, recombinant enzyme) [Chetri 2019]; 1.58 s-1 for D-glyceraldehyde 3-phosphate (pH 7.4, 37°C, recombinant enzyme) [Chetri 2019]
kcat/KM in Fasciola gigantica: 1.097 mM-1 s-1 for D-glyceraldehyde 3-phosphate (pH 7.4, 37°C, recombinant enzyme) [Chetri 2019]; 2.337 mM-1 s-1 for NAD+ (pH 7.4, 37°C, recombinant enzyme) [Chetri 2019]
Function in Fasciola gigantica: metabolism (glyceraldehyde 3-phosphate dehydrogenase (FgGAPDH) is a key enzyme of the glycolytic pathway) [Chetri 2019]; docking analysis of cofactor NAD+ and substrate glyceraldehyde 3-phosphate, identification and structure analysis of the binding sites, overview. Enzyme structure homology modeling using the structure of NAD+ bound BmGAPDH from Brugia malayi (PDB ID 4K9D) as template [Chetri 2019]; physiological function (in Fasciola gigantica, the glyceraldehyde 3-phosphate dehydrogenase (FgGAPDH) is a key enzyme of the glycolytic pathway and catalyzes the reversible oxidative phosphorylation of D-glyceraldehyde-3-phosphate to 1,3-bisphosphoglycerate, with the simultaneous reduction of NAD+ to NADH. The enzyme has various roles in the parasite) [Chetri 2019]
Subunits in Fasciola gigantica: homotetramer (4 * 37000, recombinant His-tagged enzyme, SDS-PAGE) [Chetri 2019]
Molecular weight in Fasciola gigantica: 145000 Da (recombinant His-tagged enzyme, gel filtration) [Chetri 2019]
pH optimum in Fasciola gigantica: 7.4 (assay at) [Chetri 2019]
Temperature optimum in Fasciola gigantica: 37 °C (assay at) [Chetri 2019]
pI in Fasciola gigantica: 7.1 (sequence calculation) [Chetri 2019]
Stability in Fasciola gigantica: higher salt (300 mM NaCl) concentrations stabilizes the tetrameric state. Also binding of the cofactor NAD+ causes a conformational rearrangement in the enzyme structure, leading to the stabilization of the enzyme [Chetri 2019]
Cloning in Fasciola gigantica: gene gapdh, DNA and amino acid sequence determination and analysis, sequence comparisons and phylogenetic tree, recombinant expression of His-tagged enzyme in Escherichia coli strain DH5alpha [Chetri 2019]
Purification in Fasciola gigantica: recombinant His-tagged enzyme from Escherichia coli strain DH5alpha by nickel affinity chromatography and dialysis, to homogeneity [Chetri 2019]
Application in Fasciola gigantica: drug development (the conformation of FgGAPDH in this region is similar to the human enzyme. Therefore, GAPDH may not be a suitable target for drug discovery against fascioliasis caused by Fasciola gigantica) [Chetri 2019]
Names used in Fasciola gigantica: FgGAPDH [Chetri 2019]; GAPDH [Chetri 2019]; glyceraldehyde 3-phosphate dehydrogenase [Chetri 2019]

Protein in Bacillus anthracis: Q81X74 (isoform GapA) [Matta 2010]
Natural substrates and products in Bacillus anthracis: D-glyceraldehyde 3-phosphate + phosphate + NAD+ -> 3-phospho-D-glyceroyl phosphate + NADH + H+ [Matta 2010]
Substrates and products in Bacillus anthracis: 3-phospho-D-glyceroyl phosphate + NADH -> D-glyceraldehyde 3-phosphate + phosphate + NAD+ [Matta 2010]
Cofactors in Bacillus anthracis: NAD+ [Matta 2010]; NAD+ (isoform GapA is strictly dependent on NAD+) [Matta 2010]
KM in Bacillus anthracis: 0.366 mM for NAD+ (pH 8.6, temperature not specified in the publication) [Matta 2010]; 0.366 mM for NAD+ (at pH 8.5, temperature not specified in the publication) [Matta 2010]; 1.78 mM for 3-phospho-D-glyceroyl phosphate (pH 8.6, temperature not specified in the publication) [Matta 2010]; 1.78 mM for D-glyceraldehyde 3-phosphate (at pH 8.5, temperature not specified in the publication) [Matta 2010]
Function in Bacillus anthracis: physiological function (human plasminogen predominantly interacts with the GapA isoform at physiological concentrations and the interaction is lysine dependent) [Matta 2010]
Localisation in Bacillus anthracis: cell surface [Matta 2010]; extracellular [Matta 2010]; membrane [Matta 2010]
Subunits in Bacillus anthracis: x * 40000, SDS-PAGE [Matta 2010]
Molecular weight in Bacillus anthracis: 40000 Da (x * 40000, SDS-PAGE) [Matta 2010]
pH optimum in Bacillus anthracis: 8.5 [Matta 2010]
Temperature optimum in Bacillus anthracis: 45-65 °C [Matta 2010]
Thermal stability in Bacillus anthracis: 40 °C (30 min, no loss of activity) [Matta 2010]; 40 °C (the enzymatic activity is retained after incubation at 40°C for 30 min) [Matta 2010]
Cloning in Bacillus anthracis: expressed in Escherichia coli BL21(DE3) cells [Matta 2010]
Purification in Bacillus anthracis: Ni2+-NTA affinity column chromatography [Matta 2010]
Names used in Bacillus anthracis: GapA [Matta 2010]; GapA (isoform) [Matta 2010]; GAPDH [Matta 2010]

Protein in Fasciola hepatica: A0A068LJN3 [Zinsser 2014]
Natural substrates and products in Fasciola hepatica: D-glyceraldehyde 3-phosphate + phosphate + NAD+ -> 3-phospho-D-glyceroyl phosphate + NADH + H+ [Zinsser 2014]
Cofactors in Fasciola hepatica: NAD+ [Zinsser 2014]; NADH [Zinsser 2014]
Inhibitors (-) in Fasciola hepatica: development of GAPDH inhibitors as anti-cancer and anti-parasitic agents [Zinsser 2014]
KM in Fasciola hepatica: the recombinant protein shows no cooperativity towards glyceraldehyde 3-phosphate as a substrate, Michaelis-Menten kinetics with glyceraldehyde 3-phosphate as a substrate [Zinsser 2014]
Function in Fasciola hepatica: malfunction (inhibition of GAPDH leads to substantially reduced energy generation) [Zinsser 2014]; molecular modeling of FhGAPDH monomer, overview. Substrate binding induces conformational and oligomerisation changes in FhGAPDH, both glyceraldehyde 3-phosphate and NAD+ appear to favour the formation of dimers over tetramers [Zinsser 2014]; physiological function (glyceraldehyde 3-phosphate dehydrogenase (GAPDH) catalyses one of the two steps in glycolysis which generate the reduced coenzyme NADH. This reaction precedes the two ATP generating steps) [Zinsser 2014]
Subunits in Fasciola hepatica: dimer (2 * 37000, about, sequence calculation, ligands bound) [Zinsser 2014]; purified recombinant FhGAPDH is a mixture of homodimers and tetramers, as judged by protein-protein crosslinking and analytical gel filtration. The addition of either NAD+ or glyceraldehyde 3-phosphate shifts this equilibrium towards a compact dimer, that is more stable than the unliganded one. Molecular modeling of FhGAPDH monomer, and of the enzyme as a tetramer, the quaternary structure is shown as a dimer of dimers arrangement, overview. Substrate binding induces conformational and oligomerisation changes in FhGAPDH, both glyceraldehyde 3-phosphate and NAD+ appear to favour the formation of dimers over tetramers [Zinsser 2014]; tetramer (4 * 37000, about, sequence calculation and modeling) [Zinsser 2014]
Molecular weight in Fasciola hepatica: 113000 Da (recombinant enzyme, gel filtration) [Zinsser 2014]
pH optimum in Fasciola hepatica: 7.6 (assay at, NAD+ reduction) [Zinsser 2014]
Temperature optimum in Fasciola hepatica: 37 °C (assay at, NAD+ reduction) [Zinsser 2014]
pI in Fasciola hepatica: 7.1 (sequence calculation) [Zinsser 2014]
Thermal stability in Fasciola hepatica: the addition of either NAD+ or glyceraldehyde 3-phosphate shifts this equilibrium towards a compact dimer, that is more stable than the unliganded one, thermal scanning fluorimetry [Zinsser 2014]
Cloning in Fasciola hepatica: FhGAPDH sequence comparisons, functional recombinant expression of His-tagged enzyme in Escherichia coli strain Rosetta(DE3) [Zinsser 2014]
Purification in Fasciola hepatica: recombinant His-tagged enzyme from Escherichia coli strain Rosetta(DE3) by nickel affinity chromatography [Zinsser 2014]
Application in Fasciola hepatica: drug development (development of GAPDH inhibitors as anti-cancer and anti-parasitic agents) [Zinsser 2014]
Names used in Fasciola hepatica: FhGAPDH [Zinsser 2014]; GAPDH [Zinsser 2014]; glyceraldehyde 3-phosphate dehydrogenase [Zinsser 2014]

Protein in Bacillus cereus: studied in [Harris 1976, Suzuki 1973]
Substrates and products in Bacillus cereus: D-glyceraldehyde 3-phosphate + phosphate + NAD+ -> 3-phospho-D-glyceroyl phosphate + NADH [Harris 1976, Suzuki 1973]; D-glyceraldehyde 3-phosphate + arsenate + NAD+ <=> 3-phospho-D-glyceroyl arsenate + NADH + H+ [Suzuki 1973]
Cofactors in Bacillus cereus: NAD+ [Harris 1976, Suzuki 1973]
Activators (+) in Bacillus cereus: enzyme contains 8 SH groups per tetramer of which 4 are highly reactive and essential for activity [Suzuki 1973]
Inhibitors (-) in Bacillus cereus: Cu2+ [Suzuki 1973]; iodoacetate [Suzuki 1973]; Na2S4O6 [Suzuki 1973]; NEM [Suzuki 1973]; Sodium tetrathionate [Suzuki 1973]
KM in Bacillus cereus: 0.27 mM for NAD+ [Suzuki 1973]; 0.51 mM for D-glyceraldehyde 3-phosphate [Suzuki 1973]; 1 mM for arsenate [Suzuki 1973]
Source tissue in Bacillus cereus: vegetative [Suzuki 1973]
Subunits in Bacillus cereus: tetramer (4 * 36000, SDS-PAGE) [Suzuki 1973]
Molecular weight in Bacillus cereus: high content of beta-structure, 45% [Suzuki 1973]; 36000 Da (4 * 36000, SDS-PAGE) [Suzuki 1973]
pH optimum in Bacillus cereus: 8.6 [Suzuki 1973]
pH range in Bacillus cereus: 7-9.5 (pH 7.0: about 70% of maximal activity, pH 9.5: about 55% of maximal activity) [Suzuki 1973]
Thermal stability in Bacillus cereus: 50 °C (pH 7.5, 60 min, stable) [Suzuki 1973]; 60 °C (pH 7.5, 30 min, about 40% loss of activity) [Suzuki 1973]; 70 °C (loss of activity within a few min) [Suzuki 1973]

Protein in Bacillus subtilis: studied in [Fillinger 2000]
Natural substrates and products in Bacillus subtilis: D-glyceraldehyde 3-phosphate + phosphate + NAD+ -> 3-phospho-D-glyceroyl phosphate + NADH (glycolytic enzyme) [Fillinger 2000]
Substrates and products in Bacillus subtilis: D-glyceraldehyde 3-phosphate + phosphate + NAD+ -> 3-phospho-D-glyceroyl phosphate + NADH [Fillinger 2000]; D-glyceraldehyde 3-phosphate + phosphate + NADP+ <=> 3-phospho-D-glyceroyl phosphate + NADPH + H+ [Fillinger 2000]; wild-type enzyme has no activity with NADP+, the mutant enzyme D32A/L187N shows catalytic efficiency with NADP+ higher than that with NAD+ [Fillinger 2000]
Cofactors in Bacillus subtilis: NAD+ [Fillinger 2000]; NADP+ (wild-type enzyme has no activity with NADP+. The mutant enzyme D32A/L187N shows catalytic efficiency with NADP+ higher than that with NAD+. Activity of mutant enzyme D32A with NAD+ is equal to that of the wild-type enzyme. Activity of mutant L187N with NAD+ is higher than that of the wild-type enzyme. Mutant enzymes D32A and L187N also show activity with NADP+, 3-7% of the activity with NAD+) [Fillinger 2000]
KM in Bacillus subtilis: 0.1 mM for NAD+ (wild-type enzyme) [Fillinger 2000]; 0.5 mM for NAD+ (mutant enzyme D32A) [Fillinger 2000]; 0.75 mM for NAD+ (mutant enzyme D32A/L187N) [Fillinger 2000]; 1 mM for NAD+ (mutant enzyme L187N) [Fillinger 2000]; 1.7 mM for NADP+ (mutant enzyme D32A/L187N) [Fillinger 2000]; 7.1 mM for NADP+ (mutant enzyme D32A and L187N) [Fillinger 2000]
kcat in Bacillus subtilis: 2 s-1 for NADP+ (mutant enzyme D32A) [Fillinger 2000]; 2.5 s-1 for NAD+ (mutant enzyme D32A/L187N) [Fillinger 2000]; 8 s-1 for NADP+ (mutant enzyme L187N) [Fillinger 2000]; 17.7 s-1 for NADP+ (mutant enzyme D32A/L187N) [Fillinger 2000]; 70 s-1 for NAD+ (wild-type enzyme and mutant enzyme L187N) [Fillinger 2000]; 112 s-1 for NAD+ (mutant enzyme L187N) [Fillinger 2000]
Variants in Bacillus subtilis: D32A (activity of mutant enzyme D32A with NAD+ is equal to that of the wild-type enzyme, mutant enzyme also shows activity with NADP+, about 3% of the activity with NAD+) [Fillinger 2000]; D32A/L187N (wild-type enzyme has no activity with NADP+, the mutant enzyme D32A/L187N shows catalytic efficiency with NADP+ higher than that with NAD+) [Fillinger 2000]; L187N (activity of mutant L187N with NAD+ is higher than that of the wild-type enzyme, mutant enzyme also shows activity with NADP+, about 7% of the activity with NAD+) [Fillinger 2000]

Protein in Euglena gracilis: studied in [Grissom 1975]
Substrates and products in Euglena gracilis: 3-phospho-D-glyceroyl phosphate + NADH <=> D-glyceraldehyde 3-phosphate + phosphate + NAD+ [Grissom 1975]; D-glyceraldehyde 3-phosphate + phosphate + NAD+ <=> 3-phospho-D-glyceroyl phosphate + NADH [Grissom 1975]
Cofactors in Euglena gracilis: NAD+ [Grissom 1975]; NADH (cofactor) [Grissom 1975]
Inhibitors (-) in Euglena gracilis: ATP (10 mM, 50% inhibition) [Grissom 1975]; cAMP [Grissom 1975]; iodoacetate [Grissom 1975]; NEM (1 mM, complete inhibition) [Grissom 1975]; PCMB (1 mM, complete inhibition, partially reversed by dithiothreitol; 1 mM, inhibition is partially reversed by dithiothreitol) [Grissom 1975]
KM in Euglena gracilis: 0.0066 mM for NAD+ [Grissom 1975]; 0.021 mM for NADH [Grissom 1975]; 0.081 mM for D-glyceraldehyde 3-phosphate [Grissom 1975]; 0.47 mM for 3-phospho-D-glyceroyl phosphate [Grissom 1975]
Subunits in Euglena gracilis: tetramer (4 * 37000, SDS-PAGE) [Grissom 1975]
Molecular weight in Euglena gracilis: 37000 Da (4 * 37000, SDS-PAGE) [Grissom 1975]; 137000 Da (gel filtration) [Grissom 1975]; 138600 Da (sucrose density gradient centrifugation) [Grissom 1975]; 140500 Da (equilibrium sedimentation) [Grissom 1975]
pH optimum in Euglena gracilis: 7.9-8.9 [Grissom 1975]
Temperature optimum in Euglena gracilis: 30 °C [Grissom 1975]

Protein in Dissostichus mawsoni: studied in [Greene 1970]
Substrates and products in Dissostichus mawsoni: D-glyceraldehyde 3-phosphate + 3-acetylpyridine hypoxanthine nucleotide + phosphate -> 3-phospho-D-glyceroyl phosphate + ? (1.3% of the activity with NAD+) [Greene 1970]; D-glyceraldehyde 3-phosphate + 3-acetylpyridine NAD+ + phosphate -> 3-phospho-D-glyceroyl phosphate + ? (2.8% of the activity with NAD+) [Greene 1970]; D-glyceraldehyde 3-phosphate + phosphate + NAD+ -> 3-phospho-D-glyceroyl phosphate + NADH [Greene 1970]; D-glyceraldehyde 3-phosphate + thio-NAD+ + phosphate -> 3-phospho-D-glyceroyl phosphate + thio-NADH (7.2% of the activity with NAD+) [Greene 1970]
Cofactors in Dissostichus mawsoni: 3-acetylpyridine hypoxanthine nucleotide (1.3% of the activity with NAD+) [Greene 1970]; 3-acetylpyridine-NAD+ (2.8% of the activity with NAD+) [Greene 1970]; NAD+ (contains 4 mol of NAD+ per mol of enzyme) [Greene 1970]; thio-NAD+ (7.2% of the activity with NAD+) [Greene 1970]
Inhibitors (-) in Dissostichus mawsoni: AMP (18 mM, only 5% loss of activity) [Greene 1970]; ATP (1 mM, 25% loss of activity) [Greene 1970]; D-glyceraldehyde 3-phosphate (substrate inhibition) [Greene 1970]
KM in Dissostichus mawsoni: 0.076 mM for NAD+ [Greene 1970]; 0.23 mM for D-glyceraldehyde 3-phosphate [Greene 1970]; 0.235 mM for thio-NAD+ [Greene 1970]; 0.62 mM for 3-acetyl-NAD+ [Greene 1970]; 8.15 mM for 3-acetylpyridine hypoxanthine nucleotide [Greene 1970]
Source tissue in Dissostichus mawsoni: muscle (skeletal muscle) [Greene 1970]
Molecular weight in Dissostichus mawsoni: 142000 Da (low speed equilibrium sedimentation) [Greene 1970]
Thermal stability in Dissostichus mawsoni: 35 °C (30 min, stable up to) [Greene 1970]; 55 °C (30 min, 50% loss of activity) [Greene 1970]

Protein in Tetrahymena pyriformis: studied in [Fourrat 2007b]
Substrates and products in Tetrahymena pyriformis: D-glyceraldehyde 3-phosphate + phosphate + NAD+ -> 3-phospho-D-glyceroyl phosphate + NADH + H+ [Fourrat 2007b]
Cofactors in Tetrahymena pyriformis: NAD+ (dependent) [Fourrat 2007b]
Inhibitors (-) in Tetrahymena pyriformis: hydrogen peroxide (maximum inhibition is observed at concentrations of 0.2 mM) [Fourrat 2007b]; H2O2 does not significantly alter GAPDH-specific activity levels in cell free extracts [Fourrat 2007b]; nitrogen oxide [Fourrat 2007b]; NO (diminishes GAPDH specific activity by 10%-20%) [Fourrat 2007b]; sodium nitroprusside (maximum inhibition is observed at concentrations of 0.2 mM) [Fourrat 2007b]
IC50 in Tetrahymena pyriformis: 0.05 mM for sodium nitroprusside (in 50 mM Tricine buffer, pH 8.5, 10 mM sodium arsenate, at 35°C) [Fourrat 2007b]; 0.075 mM for hydrogen peroxide (in 50 mM Tricine buffer, pH 8.5, 10 mM sodium arsenate, at 35°C) [Fourrat 2007b]
KM in Tetrahymena pyriformis: 0.064 mM for NAD+ (in 50 mM Tricine buffer, pH 8.5, 10 mM sodium arsenate, at 35°C) [Fourrat 2007b]; 0.147 mM for D-glyceraldehyde 3-phosphate (in 50 mM Tricine buffer, pH 8.5, 10 mM sodium arsenate, at 35°C) [Fourrat 2007b]
Specific activity in Tetrahymena pyriformis: 0.72 µmol/min/mg (cell-free extract, in 50 mM Tricine buffer, pH 8.5, 10 mM sodium arsenate, at 25°C) [Fourrat 2007b]; 26.4 µmol/min/mg (after 36.7fold purifictaion, in 50 mM Tricine buffer, pH 8.5, 10 mM sodium arsenate, at 25°C) [Fourrat 2007b]
Post-translational modification in Tetrahymena pyriformis: posttranslational modification of the enzyme by nitrogen oxide [Fourrat 2007b]
Molecular weight in Tetrahymena pyriformis: 36000 Da (subunit, SDS-PAGE) [Fourrat 2007b]
Temperature optimum in Tetrahymena pyriformis: 35 °C [Fourrat 2007b]
pI in Tetrahymena pyriformis: 8.8 (isoelectric focusing) [Fourrat 2007b]
Oxidation stability in Tetrahymena pyriformis: the purified enzyme remains mostly unmodified or without any sign of degradation after exposure to NO or H2O2 [Fourrat 2007b]
Purification in Tetrahymena pyriformis: ammonium sulfate precipitation and DEAE-cellulose DE-52 column chromatography [Fourrat 2007b]
Names used in Tetrahymena pyriformis: phosphorylating NAD+-dependent GAPDH [Fourrat 2007b]

Protein in Streptomyces arenae: TÜ469, contains pentalenolactone-insensitive glyceraldehyde-3-phosphate dehydrogenase under conditions of production of pentalenolactone. In complex medium no pentalenolactone production is observed and a pentalenolactone-sensitive D-glyceraldehyde 3-phosphate dehydrogenase, rather than the insensitive enzyme can be detected [Maurer 1983]
Substrates and products in Streptomyces arenae: 3-phospho-D-glyceroyl phosphate + NADH <=> D-glyceraldehyde 3-phosphate + phosphate + NAD+ [Maurer 1983]; D-glyceraldehyde 3-phosphate + arsenate + NAD+ -> 3-phospho-D-glyceroyl arsenate + NADH [Maurer 1983]; D-glyceraldehyde 3-phosphate + phosphate + NAD+ <=> 3-phospho-D-glyceroyl phosphate + NADH [Maurer 1983]
Cofactors in Streptomyces arenae: NAD+ [Maurer 1983]; NADH (cofactor) [Maurer 1983]
Inhibitors (-) in Streptomyces arenae: pentalenolactone (pentalenolactone-sensitive enzyme is strongly inhibited, pentalenolactone-insensitive enzyme is not inhibited) [Maurer 1983]
KM in Streptomyces arenae: 0.1 mM for D-glyceraldehyde 3-phosphate (pentalenolactone-insensitive enzyme) [Maurer 1983]; 0.11 mM for NAD+ (pentalenolactone-sensitive enzyme) [Maurer 1983]; 0.12 mM for NAD+ (pentalenolactone-insensitive enzyme) [Maurer 1983]; 0.25 mM for D-glyceraldehyde 3-phosphate (pentalenolactone-sensitive enzyme) [Maurer 1983]
Specific activity in Streptomyces arenae: 33 µmol/min/mg (pentalenolactone-insensitive enzyme) [Maurer 1983]; 112 µmol/min/mg (pentalenolactone-sensitive enzyme) [Maurer 1983]
Subunits in Streptomyces arenae: octamer (8 * 43000, pentalenolactone-insensitive enzyme, gel filtration) [Maurer 1983]; tetramer (4 * 43000, pentalenolactone-sensitive enzyme, gel filtration) [Maurer 1983]
Molecular weight in Streptomyces arenae: 43000 Da (4 * 43000, pentalenolactone-sensitive enzyme, gel filtration) [Maurer 1983]; 43000 Da (8 * 43000, pentalenolactone-insensitive enzyme, gel filtration) [Maurer 1983]; 180000 Da (gel filtration, pentalenolactone-sensitive enzyme) [Maurer 1983]; 290000 Da (gel filtration, pentalenolactone-insensitive enzyme) [Maurer 1983]
Storage in Streptomyces arenae: 4°C, pentalenolactone-insensitive enzyme stable up to 6 months. Pentalenolactone-sensitive enzyme loses activity with a half-life of 7 days [Maurer 1983]

Protein in Streptococcus pneumoniae: gapdh (I6L8L9) [Bergmann 2004]; gapA (Q8CWN6) [Vazquez-Zamorano 2014]
Natural substrates and products in Streptococcus pneumoniae: the concerted action of both alpha-enolase and GAPDH on the bacterial cell surface might result in an enhancement of the pathogens ability to degrade the extracellular matrix and to invade host tissues [Bergmann 2004]; D-glyceraldehyde 3-phosphate + phosphate + NAD+ -> 3-phospho-D-glyceroyl phosphate + NADH + H+ [Vazquez-Zamorano 2014]; the enzyme binds hemoglobin and heme, it is a heme-binding protein [Vazquez-Zamorano 2014]
Substrates and products in Streptococcus pneumoniae: the enzyme has a specific plasmin- and plasminogen-binding activity, high affinity for plasmin and significantly lower affinity for plasminogen [Bergmann 2004]
Cofactors in Streptococcus pneumoniae: NAD+ [Vazquez-Zamorano 2014]
Function in Streptococcus pneumoniae: physiological function (the enzyme of the human pathogen binds hemoglobin and heme, it is a heme-binding protein and might be playing a dynamic role in the success of the invasive and infective processes of this pathogen) [Vazquez-Zamorano 2014]
Localisation in Streptococcus pneumoniae: cell surface [Bergmann 2004]; cytoplasm [Bergmann 2004]; extracellular (the enzyme is secreted) [Vazquez-Zamorano 2014]
Subunits in Streptococcus pneumoniae: monomer (1 * 38000, SDS-PAGE, 1 * 38760, mass spectrometry) [Vazquez-Zamorano 2014]; enzyme modeling [Vazquez-Zamorano 2014]
Molecular weight in Streptococcus pneumoniae: 38000 Da (native PAGE) [Vazquez-Zamorano 2014]
pI in Streptococcus pneumoniae: 5.37 (isoelectric focusing) [Vazquez-Zamorano 2014]
Cloning in Streptococcus pneumoniae: gene gapA, sequence comparisons [Vazquez-Zamorano 2014]
Purification in Streptococcus pneumoniae: purification of the secreted protein from the secretome of iron-starved cells by heme affinity chromatography with enzyme elution through a 6 M guanidine hydrochloride solution [Vazquez-Zamorano 2014]
Names used in Streptococcus pneumoniae: GapA [Vazquez-Zamorano 2014]; GAPDH [Vazquez-Zamorano 2014]; glyceraldehyde-3-phosphate dehydrogenase [Vazquez-Zamorano 2014]

References:
[Kulbe 1982] Kulbe, K.D.; Foellmer, H.; Fuchs, J. Simultaneous purification of glyceraldehyde-3-phosphate dehydrogenase, 3-phosphoglycerate kinase, and phosphoglycerate mutase from pig liver and muscle (1982), Methods Enzymol., 90, 498-511.
[Lambeir 1991] Lambeir, A.M.; Loiseau, A.M.; Kuntz, D.A.; Vellieux, F.M.; Michels, P.A.M.; Opperdoes, F.R. The cytosolic and glycosomal glyceraldehyde-3-phosphate dehydrogenase from Trypanosoma brucei. Kinetic properties and comparison with homologous enzymes (1991), Eur. J. Biochem., 198, 429-435.
[Misset 1987] Misset, O.; van Beeumen, J.; Lambeir, A.M.; van der Meer, R.; Opperdoes, F.R. Glyceraldehyde-phosphate dehydrogenase from Trypanosoma brucei. Comparison of the glycosomal and cytosolic isoenzymes (1987), Eur. J. Biochem., 162, 501-507.
[Vas 1988] Vas, M.; Berni, R.; Batke, J.; Keleti, T.; Rossi, G.L. Kinetic evidence for a reversible isomerization of pig muscle glyceraldehyde-3-phosphate dehydrogenase in its crystallization medium (1988), Arch. Biochem. Biophys., 263, 121-129.
[Maurer 1983] Maurer, K.H.; Pfeiffer, F.; Zehender, H.; Mecke, D. Characterization of two glyceraldehyde-3-phosphate dehydrogenase isoenzymes from the pentalenolactone producer Streptomyces arenae (1983), J. Bacteriol., 153, 930-936.
[Dagher 1982] Dagher, S.M.; Deal, W.C. Glyceraldehyde-3-phosphate dehydrogenase from pig liver (1982), Methods Enzymol., 89, 310-316.
[Dagher 1977] Dagher, S.M.; Deal, W.C. Pig liver glyceraldehyde-3-P dehydrogenase: purification, crystallization, and characterization (1977), Arch. Biochem. Biophys., 179, 643-653.
[Harris 1976] Harris, J.I.; Waters, M. Glyceraldehyde-3-phosphate dehydrogenase (1976), The Enzymes, 3rd Ed. (Boyer, P. D. , ed. ), 13, 1-49.
[Grissom 1975] Grissom, F.E.; Kahn, J.S. Glyceraldehyde-3-phosphate dehydrogenases from Euglena gracilis. Purification and physical and chemical characterization (1975), Arch. Biochem. Biophys., 171, 444-458.
[Suzuki 1973] Suzuki, K.; Imahori, K. Isolation and some properties of glyceraldehyde 3-phosphate dehydrogenase from vegetative cells of Bacillus cereus (1973), J. Biochem., 73, 97-106.
[Greene 1970] Greene, F.C.; Feeney, R.E. Properties of muscle glyceraldehyde-3-phosphate dehydrogenase from the cold-adapted antarctic fish Dissostichus mawsoni (1970), Biochim. Biophys. Acta, 220, 430-442.
[Fillinger 2000] Fillinger, S.; Boschi-Muller, S.; Azza, S.; Dervyn, E.; Branlant, G.; Aymerich, S. Two glyceraldehyde-3-phosphate dehydrogenases with opposite physiological roles in a nonphotosynthetic bacterium (2000), J. Biol. Chem., 275, 14031-14037.
[Bergmann 2004] Bergmann, S.; Rohde, M.; Hammerschmidt, S. Glyceraldehyde-3-phosphate dehydrogenase of Streptococcus pneumoniae is a surface-displayed plasminogen-binding protein (2004), Infect. Immun., 72, 2416-2419.
[Fourrat 2007b] Fourrat, L.; Iddar, A.; Valverde, F.; Serrano, A.; Soukri, A. Effects of oxidative and nitrosative stress on Tetrahymena pyriformis glyceraldehyde-3-phosphate dehydrogenase (2007), J. Eukaryot. Microbiol., 54, 338-346.
[Cho 2008] Cho, Y.S.; Lee, S.Y.; Kim, K.H.; Nam, Y.K. Differential modulations of two glyceraldehyde 3-phosphate dehydrogenase mRNAs in response to bacterial and viral challenges in a marine teleost Oplegnathus fasciatus (Perciformes) (2008), Fish Shellfish Immunol., 25, 472-476.
[Matta 2010] Matta, S.K.; Agarwal, S.; Bhatnagar, R. Surface localized and extracellular glyceraldehyde-3-phosphate dehydrogenase of Bacillus anthracis is a plasminogen binding protein (2010), Biochim. Biophys. Acta, 1804, 2111-2120.
[Zinsser 2014] Zinsser, V.L.; Hoey, E.M.; Trudgett, A.; Timson, D.J. Biochemical characterisation of glyceraldehyde 3-phosphate dehydrogenase (GAPDH) from the liver fluke, Fasciola hepatica (2014), Biochim. Biophys. Acta, 1844, 744-749 .
[Vazquez-Zamorano 2014] Vazquez-Zamorano, Z.E.; Gonzalez-Lopez, M.A.; Romero-Espejel, M.E.; Azuara-Liceaga, E.I.; Lopez-Casamichana, M.; Olivares-Trejo, J.d.e. .J. Streptococcus pneumoniae secretes a glyceraldehyde-3-phosphate dehydrogenase, which binds haemoglobin and haem (2014), Biometals, 27, 683-693 .
[Chetri 2019] Chetri, P.B.; Shukla, R.; Tripathi, T. Identification and characterization of glyceraldehyde 3-phosphate dehydrogenase from Fasciola gigantica (2019), Parasitol. Res., 118, 861-872 .